Organism: Homo sapiens
Source: DisGeNet, disease

Members (7):
CHAT, COL11A1, EPDR1, FERMT2, GLIS3, PLEKHA7, PRSS56

Category: Angle Closure Glaucoma